source.multivalued (SBML model, repository sybila/biodivine-boolean-models)


Species
- Ag: levels 0-2. Ag is an input node marked with an auto-regulation.
- Akt: levels 0-1
- AP_1: levels 0-1
- Bcr: levels 0-1
- Btk: levels 0-1
- C_Jun: levels 0-1
- c_Fos: levels 0-1
- Ca: levels 0-1
- CALCINEURIN: levels 0-1
- Cbp_PAG: levels 0-1
- cCbl: levels 0-1. cCbl is an input node marked with an auto-regulation.
- Csk: levels 0-1
- DAG: levels 0-1
- Elk_1: levels 0-1
- ERK: levels 0-1
- FceRI_IgE: levels 0-1
- FceRI_IgE_P: levels 0-1
- FcgRIIB: levels 0-1
- FcgRIIB_P: levels 0-1
- FYN: levels 0-1
- Gab2: levels 0-1
- GRB2_SOS: levels 0-1
- IP3: levels 0-1
- JNK: levels 0-1
- LAT: levels 0-1
- LAT2: levels 0-1
- Lyn: levels 0-1
- MEK: levels 0-1
- MEKK1: levels 0-1
- MEKK4_7: levels 0-1
- NFAT: levels 0-1
- NF_kB: levels 0-1
- PAK2: levels 0-1
- PI3K: levels 0-1
- PIP2: levels 0-1. PIP2 is an input node marked with an auto-regulation.
- PIP3: levels 0-1
- PKC: levels 0-1
- PLA: levels 0-1
- PLCG1: levels 0-1
- Raf: levels 0-1
- Rac1: levels 0-1
- RAS: levels 0-1
- RasGAP_Dok1: levels 0-1
- SHIP_1: levels 0-1
- SLP_76: levels 0-1
- Syk: levels 0-1
- VAV: levels 0-1

Logical rules
- Ag: level 1 if Ag = 1; level 2 if Ag = 2; otherwise 0
   inputs: Ag (activates)
- Akt: level 1 if PIP3 = 1; otherwise 0
   inputs: PIP3 (activates)
- AP_1: level 1 if C_Jun = 1 and c_Fos = 1; otherwise 0
   inputs: C_Jun (activates), c_Fos (activates)
- Bcr: level 1 if SLP_76 = 1; otherwise 0
   inputs: SLP_76 (activates)
- Btk: level 1 if Lyn = 1 and Syk = 1; otherwise 0
   inputs: Lyn (activates), Syk (activates)
- C_Jun: level 1 if JNK = 1; otherwise 0
   inputs: JNK (activates)
- c_Fos: level 1 if ERK = 1; otherwise 0
   inputs: ERK (activates)
- Ca: level 1 if IP3 = 1; otherwise 0
   inputs: IP3 (activates)
- CALCINEURIN: level 1 if Ca = 1; otherwise 0
   inputs: Ca (activates)
- Cbp_PAG: level 1 if Lyn = 1; otherwise 0
   inputs: Lyn (activates)
- cCbl: level 1 if cCbl = 1; otherwise 0
   inputs: cCbl (activates)
- Csk: level 1 if Cbp_PAG = 1; otherwise 0
   inputs: Cbp_PAG (activates)
- DAG: level 1 if PIP2 = 1 and PLCG1 = 1; otherwise 0
   inputs: PIP2 (activates), PLCG1 (activates)
- Elk_1: level 1 if ERK = 0 and JNK = 1 or ERK = 1; otherwise 0
   inputs: ERK (activates), JNK (activates)
- ERK: level 1 if MEK = 1; otherwise 0
   inputs: MEK (activates)
- FceRI_IgE: level 1 if Ag >= 1 and Lyn = 1; otherwise 0
   inputs: Ag (activates), Lyn (activates)
- FceRI_IgE_P: level 1 if FceRI_IgE = 1; otherwise 0
   inputs: FceRI_IgE (activates)
- FcgRIIB: level 1 if Ag = 2; otherwise 0
   inputs: Ag (activates)
- FcgRIIB_P: level 1 if FcgRIIB = 1 and Lyn = 1; otherwise 0
   inputs: FcgRIIB (activates), Lyn (activates)
- FYN: level 1 if Csk = 0; otherwise 0
   inputs: Csk (inhibits)
- Gab2: level 1 if FYN = 1 and LAT2 = 1; otherwise 0
   inputs: FYN (activates), LAT2 (activates)
- GRB2_SOS: level 1 if Bcr = 1 and ERK = 0 and LAT = 1 and RasGAP_Dok1 = 0; otherwise 0
   inputs: Bcr (activates), ERK (inhibits), LAT (activates), RasGAP_Dok1 (inhibits)
- IP3: level 1 if PIP2 = 1 and PLCG1 = 1; otherwise 0
   inputs: PIP2 (activates), PLCG1 (activates)
- JNK: level 1 if MEKK4_7 = 1; otherwise 0
   inputs: MEKK4_7 (activates)
- LAT: level 1 if Syk = 1; otherwise 0
   inputs: Syk (activates)
- LAT2: level 1 if Lyn = 1 and Syk = 1; otherwise 0
   inputs: Lyn (activates), Syk (activates)
- Lyn: level 1 if cCbl = 0 and Lyn = 1; otherwise 0
   inputs: cCbl (inhibits), Lyn (activates)
- MEK: level 1 if Raf = 1; otherwise 0
   inputs: Raf (activates)
- MEKK1: level 1 if PAK2 = 1; otherwise 0
   inputs: PAK2 (activates)
- MEKK4_7: level 1 if MEKK1 = 1; otherwise 0
   inputs: MEKK1 (activates)
- NFAT: level 1 if CALCINEURIN = 1; otherwise 0
   inputs: CALCINEURIN (activates)
- NF_kB: level 1 if PKC = 1; otherwise 0
   inputs: PKC (activates)
- PAK2: level 1 if Rac1 = 1; otherwise 0
   inputs: Rac1 (activates)
- PI3K: level 1 if Gab2 = 1; otherwise 0
   inputs: Gab2 (activates)
- PIP2: level 1 if PIP2 = 1; otherwise 0
   inputs: PIP2 (activates)
- PIP3: level 1 if PI3K = 1 and PIP2 = 1 and SHIP_1 = 0; otherwise 0
   inputs: PI3K (activates), PIP2 (activates), SHIP_1 (inhibits)
- PKC: level 1 if DAG = 1; otherwise 0
   inputs: DAG (activates)
- PLA: level 1 if ERK = 1; otherwise 0
   inputs: ERK (activates)
- PLCG1: level 1 if Btk = 1 and LAT = 0 and PIP3 = 1 and Syk = 1 or Btk = 1 and LAT = 1 and Syk = 1; otherwise 0
   inputs: Btk (activates), LAT (activates), PIP3 (activates), Syk (activates)
- Raf: level 1 if RAS = 1; otherwise 0
   inputs: RAS (activates)
- Rac1: level 1 if Bcr = 1 and SLP_76 = 1 and VAV = 1; otherwise 0
   inputs: Bcr (activates), SLP_76 (activates), VAV (activates)
- RAS: level 1 if GRB2_SOS = 0 and PKC = 1 or GRB2_SOS = 1; otherwise 0
   inputs: GRB2_SOS (activates), PKC (activates)
- RasGAP_Dok1: level 1 if SHIP_1 = 1; otherwise 0
   inputs: SHIP_1 (activates)
- SHIP_1: level 1 if FcgRIIB_P = 1; otherwise 0
   inputs: FcgRIIB_P (activates)
- SLP_76: level 1 if Syk = 1; otherwise 0
   inputs: Syk (activates)
- Syk: level 1 if cCbl = 0 and ERK = 0 and FceRI_IgE_P = 1 and Lyn = 1 or cCbl = 0 and ERK = 1 and FceRI_IgE_P = 0 and Syk = 1 or cCbl = 0 and ERK = 1 and FceRI_IgE_P = 1 and Lyn = 0 and Syk = 1 or cCbl = 0 and ERK = 1 and FceRI_IgE_P = 1 and Lyn = 1; otherwise 0
   inputs: cCbl (inhibits), ERK (activates), FceRI_IgE_P (activates), Lyn (activates), Syk (activates)
- VAV: level 1 if Syk = 1; otherwise 0
   inputs: Syk (activates)